Reaction: Phosphatidylglycerophosphate (1-(11Z)-octadecenoyl,2-hexadecanoyl, 18:1(11Z)/16:0) [side 1] + H(+) [side 2] + ADP [side 2] + phosphate [side 2] = Phosphatidylglycerophosphate (1-(11Z)-octadecenoyl,2-hexadecanoyl, 18:1(11Z)/16:0) [side 2] + ATP [side 2] + H2O [side 2]
Mass and charge balanced. Transport between compartments.
Compounds:
- Phosphatidylglycerophosphate (1-(11Z)-octadecenoyl,2-hexadecanoyl, 18:1(11Z)/16:0) (MNXM146610; biggM:pgp18111Z160)
- H(+) (MNXM1; mnx:PROTON), H, charge 1, SMILES [H+]
- ADP (MNXM40333; chebi:456216), C10H12N5O10P2, charge -3, SMILES NC1=NC=NC2=C1N=CN2[C@@H]1O[C@H](COP(=O)([O-])OP(=O)([O-])[O-])[C@@H](O)[C@H]1O
- phosphate (MNXM9; chebi:43474), HO4P, charge -2, SMILES [H]OP(=O)([O-])[O-]
- ATP (MNXM3; chebi:30616), C10H12N5O13P3, charge -4, SMILES NC1=NC=NC2=C1N=CN2[C@@H]1O[C@H](COP(=O)([O-])OP(=O)([O-])OP(=O)([O-])[O-])[C@@H](O)[C@H]1O
- H2O (WATER; mnx:WATER), H2O, charge 0, SMILES [H]O[H]

The same reaction in each source database:
- BiGG: ADP C10H12N5O10P2 [cytosol] + H+ [cytosol] + Phosphate [cytosol] + Phosphatidylglycerophosphate (1-(11Z)-octadecenoyl,2-hexadecanoyl, 18:1(11Z)/16:0) [extracellular] = ATP C10H12N5O13P3 [cytosol] + H2O H2O [cytosol] + Phosphatidylglycerophosphate (1-(11Z)-octadecenoyl,2-hexadecanoyl, 18:1(11Z)/16:0) [cytosol]
- ModelSEED: H2O [inside] + ATP [inside] + Phosphatidylglycerophosphate (1-(11Z)-octadecenoyl,2-hexadecanoyl, 18:1(11Z)/16:0) [inside] = ADP [inside] + Phosphate [inside] + H+ [inside] + Phosphatidylglycerophosphate (1-(11Z)-octadecenoyl,2-hexadecanoyl, 18:1(11Z)/16:0) [outside]

Names: Aminophospholipid translocase (pgp18111Z160), extracellular; Aminophospholipid translocase (pgp18111Z160); R_PGP18111Z160t

Source identifiers: BiGG PGP18111Z160t, ModelSEED rxn34444
MetaNetX MNXR102556
